Pathway figure: Reactome pathway enrichment analysis highlighting Interferon alpha/beta Signaling pathways found to be significant in both (A) Gaucher et al
Paper: VaximmutorDB: A Web-Based Vaccine Immune Factor Database and Its Application for Understanding Vaccine-Induced Immune Mechanisms. Kimberly Berke, et al. Front Immunol. 2021;12:639491. PMC7994782, F5

Caption: Reactome pathway enrichment analysis highlighting Interferon alpha/beta Signaling pathways found to be significant in both (A) Gaucher et al. () and (B) Scherer et al. (). The pathway diagram is in the Systems Biology Graphical Notation (SBGN) () format. Results from both studies imply the stimulation of expression of IFN-induced genes though the Gaucher et al. () study shows more hit genes than the Scherer et al. study. Intriguingly, the Gaucher et al. () study implies STAT1, which is not shown in the Scherer et al. () study, while the Scherer study has USP18 that is not shared in the Gaucher et al. () study.
